[phosphatase 2A protein]-C-terminal L-leucine methyl ester (cpd42246) in ModelSEED biochemistry

Formed in:
- S-Adenosyl-L-methionine + [phosphatase 2A protein]-C-terminal L-leucine <=> S-Adenosyl-homocysteine + [phosphatase 2A protein]-C-terminal L-leucine methyl ester (rxn52647)
Consumed in:
- H2O + [phosphatase 2A protein]-C-terminal L-leucine methyl ester <=> H+ + Methanol + [phosphatase 2A protein]-C-terminal L-leucine (rxn52648)